Pathway: adenosylcobalamin biosynthesis
Organism: Rhodobacter capsulatus (Rhodopseudomonas capsulata)

Class: Cofactor biosynthesis

Member: Cobalamin biosynthesis protein CobD, gene cobD, UniProt P0CY56
  Location: Cell membrane; Multi-pass membrane protein
  Function: Converts cobyric acid to cobinamide by the addition of aminopropanol on the F carboxylic group.
Member: Cobyric acid synthase, gene cobQ, UniProt P0CY57
  Function: Catalyzes amidations at positions B, D, E, and G on adenosylcobyrinic A,C-diamide. NH(2) groups are provided by glutamine, and one molecule of ATP is hydrogenolyzed for each amidation (By similarity).
